NXPE2 (Homo sapiens): relations recorded in Comparative Toxicogenomics Database
Gene-to-gene relations here were derived automatically, often by joining two papers through a shared chemical. They need not mean that one gene acts on the other.

NXPE2 is affected by CGP 52608 [PMID 28238834]; Resveratrol [PMID 23557933]; aflatoxin B1 [PMID 27153756]; cadmium atom [PMID 24376830].
NXPE2 is in a complex with RORA.